# Etilefrine
KEGG drug group DG00210

Class
Cardiovascular agent
DG01703  Cardiotonic
DG01702  Phenethylamine cardiotonic

Members
D07931  Etilefrine (INN)
D01573  Etilefrine hydrochloride (JP19)  <JP>

Comment
ATC code: C01CA01
